SRSF10
Organism: Homo sapiens
Identifier: O75494
Protein name: Serine/arginine-rich splicing factor 10

Regulation collected from pathway and interaction resources:
Signalling regulators without a cited paper, each activates SRSF10: BTK, CDK5, EPHA3, PIK3C3 [PhosphoNetworks, Wang]
CREB1 (Cyclic AMP-responsive element-binding protein 1) induces transcription of SRSF10 [TFactS; PMID 14973073]
ESR2 (Estrogen receptor beta) regulates transcription of SRSF10 [PAZAR; PMID 21235772]
hsa-miR-29c targets the mRNA of SRSF10 [miRTarBase, miRecords; PMID 18390668]
Binding partners, no direction known: CLK1 [HINT, HuRI; PMID 34316707]; CLK3 [HINT, HuRI, IntAct; PMID 33961781, 32296183]; FUS [HINT, HPRD, Lit-BM-17, SPIKE; PMID 10779324, 9774382, 16713569]; RNPS1 [HINT, HuRI, IntAct; PMID 33961781, 32296183]; SFN [IntAct, SPIKE; PMID 15778465, 36931259]; SNRNP70 [HINT, HPRD; PMID 14765198, 33961781]; SRPK1 [HINT, InnateDB; PMID 23602568, 34316707]; SRPK2 [HINT, InnateDB, IntAct; PMID 23602568, 32707033, 33961781]; SRSF1 [HINT, IntAct; PMID 33961781, 22365833]; YWHAB [DOMINO, HPRD, SPIKE; PMID 15324660]; YWHAG [DOMINO, HINT, HPRD, IntAct, SPIKE; PMID 15324660, 17353931, 33961781, 36931259, 17145710]

Intercellular roles and location: intracellular